# N,N-dimethylaniline,NADPH:oxygen oxidoreductase (N-oxide-forming)
KEGG reaction R03344

[Equation]
N,N-Dimethylaniline + Oxygen + NADPH + H+ <=> N,N-Dimethylaniline N-oxide + NADP+ + H2O

[Compounds]
H2O (C00001, H2O)
NADPH (C00005, C21H30N7O17P3)
NADP+ (C00006, C21H29N7O17P3)
Oxygen (C00007, O2)
H+ (C00080, H)
N,N-Dimethylaniline N-oxide (C01183, C8H11NO)
N,N-Dimethylaniline (C02846, C8H11N)

[Substrate-product pairs]
NADPH / NADP+ (RC00001)
N,N-Dimethylaniline N-oxide / N,N-Dimethylaniline (RC00907)

[Enzymes]
flavin-containing monooxygenase (EC 1.14.13.8)

[Cross-references]
RHEA: 24471
